# hcaR-iroK

Organism: Escherichia coli K-12 MG1655
Source: RegulonDB 14.5
Location: 2668006-2668896, reverse strand
Promoter sequences: the transcription start is the capital letter

Genes in order:
1. hcaR (b2537): DNA-binding transcriptional dual regulator HcaR
2. iroK (b4706): protein IroK

Transcription units:
- iroK, hcaR, from promoter hcaRp, start -68 from hcaR, sequence aatcctgaaagataagatgtattgaccttctatttttgtgccataaggatgttgctggttGgttgctaatatgtgaaatag; repressed by HcaR, C0293. Unrated evidence, PMID 15808934.
